BIN3 (bridging integrator 3)
Signalling relations curated in SPIKE. Organism: Homo sapiens.

Interacts with: ERH (IP) [PMID 17353931]